Organism: Oryza sativa subsp. japonica (Rice)

Member: Dolichyl-diphosphooligosaccharide--protein glycosyltransferase subunit DAD1, gene DAD1 (Os04g0397000), UniProt Q0JDK9
  Location: Endoplasmic reticulum membrane; Multi-pass membrane protein
  Function: Subunit of the oligosaccharyl transferase (OST) complex that catalyzes the initial transfer of a defined glycan (Glc(3)Man(9)GlcNAc(2) in eukaryotes) from the lipid carrier dolichol-pyrophosphate to an asparagine residue within an Asn-Xaa-Ser/Thr consensus motif in nascent polypeptide chains, the first step in protein N-glycosylation. N-glycosylation occurs cotranslationally and the complex associates with the Sec61 complex at the channel-forming translocon complex that mediates protein translocation across the endoplasmic reticulum (ER). All subunits are required for a maximal enzyme activity.
Member: Dolichyl-diphosphooligosaccharide--protein glycosyltransferase subunit 1A, gene OST1A (Os05g0301500), UniProt Q0DJC5
  Location: Endoplasmic reticulum membrane; Single-pass type I membrane protein
  Function: Subunit of the oligosaccharyl transferase (OST) complex that catalyzes the initial transfer of a defined glycan (Glc(3)Man(9)GlcNAc(2) in eukaryotes) from the lipid carrier dolichol-pyrophosphate to an asparagine residue within an Asn-Xaa-Ser/Thr consensus motif in nascent polypeptide chains, the first step in protein N-glycosylation. N-glycosylation occurs cotranslationally and the complex associates with the Sec61 complex at the channel-forming translocon complex that mediates protein translocation across the endoplasmic reticulum (ER). All subunits are required for a maximal enzyme activity.
Member: Dolichyl-diphosphooligosaccharide--protein glycosyltransferase subunit 1B, gene OST1B (Os04g0693000), UniProt B9FDT1
  Location: Endoplasmic reticulum membrane; Single-pass type I membrane protein
  Function: Subunit of the oligosaccharyl transferase (OST) complex that catalyzes the initial transfer of a defined glycan (Glc(3)Man(9)GlcNAc(2) in eukaryotes) from the lipid carrier dolichol-pyrophosphate to an asparagine residue within an Asn-Xaa-Ser/Thr consensus motif in nascent polypeptide chains, the first step in protein N-glycosylation. N-glycosylation occurs cotranslationally and the complex associates with the Sec61 complex at the channel-forming translocon complex that mediates protein translocation across the endoplasmic reticulum (ER). All subunits are required for a maximal enzyme activity.
Member: Dolichyl-diphosphooligosaccharide--protein glycosyltransferase 48 kDa subunit, gene OST48 (Os07g0209000), UniProt Q6ZLK0
  Location: Endoplasmic reticulum membrane; Single-pass type I membrane protein
  Function: Subunit of the oligosaccharyl transferase (OST) complex that catalyzes the initial transfer of a defined glycan (Glc(3)Man(9)GlcNAc(2) in eukaryotes) from the lipid carrier dolichol-pyrophosphate to an asparagine residue within an Asn-Xaa-Ser/Thr consensus motif in nascent polypeptide chains, the first step in protein N-glycosylation. N-glycosylation occurs cotranslationally and the complex associates with the Sec61 complex at the channel-forming translocon complex that mediates protein translocation across the endoplasmic reticulum (ER). All subunits are required for a maximal enzyme activity.
Member: Xyloglucan galactosyltransferase KATAMARI1 homolog, gene Os03g0144800, UniProt Q8H038, EC 2.4.1.-
  Location: Golgi apparatus, Golgi stack membrane; Single-pass type II membrane protein
  Function: Involved in the attachment of the Gal residue on the third xylosyl unit within the XXXG core structure of xyloglucan, the principal glycan that interlaces the cellulose microfibrils in plant cell wall. Interacts with actin and is required for the proper endomembrane organization and for the cell elongation (By similarity).
Member: Polyprenal reductase 1, gene Os04g0576800, UniProt Q7XUH5, EC 1.3.1.94
  a di-trans,poly-cis-polyprenal + NADPH + H(+) => a di-trans,poly-cis-dolichal + NADP(+) [RHEA:80727]
  Location: Cell membrane; Multi-pass membrane protein
  Function: Plays a key role in early steps of protein N-linked glycosylation by being involved in the conversion of polyprenol into dolichol (By similarity). Acts as a polyprenal reductase that mediates the reduction of polyprenal into dolichal in a NADP-dependent mechanism (By similarity). Dolichols are required for the synthesis of dolichol-linked monosaccharides and the oligosaccharide precursor used for N-glycosylation (By similarity).
  Evidence for the pathway: by similarity
Member: Polyprenal reductase 2, gene Os07g0493400, UniProt Q7F0Q2, EC 1.3.1.94
  a di-trans,poly-cis-polyprenal + NADPH + H(+) => a di-trans,poly-cis-dolichal + NADP(+) [RHEA:80727]
  Location: Cell membrane; Multi-pass membrane protein
  Function: Plays a key role in early steps of protein N-linked glycosylation by being involved in the conversion of polyprenol into dolichol (By similarity). Acts as a polyprenal reductase that mediates the reduction of polyprenal into dolichal in a NADP-dependent mechanism (By similarity). Dolichols are required for the synthesis of dolichol-linked monosaccharides and the oligosaccharide precursor used for N-glycosylation (By similarity).
  Evidence for the pathway: by similarity
Member: Dolichyl-diphosphooligosaccharide--protein glycosyltransferase subunit 2, gene RPN2 (Os01g0911200), UniProt Q5N7W3
  Location: Endoplasmic reticulum membrane; Multi-pass membrane protein
  Function: Subunit of the oligosaccharyl transferase (OST) complex that catalyzes the initial transfer of a defined glycan (Glc(3)Man(9)GlcNAc(2) in eukaryotes) from the lipid carrier dolichol-pyrophosphate to an asparagine residue within an Asn-Xaa-Ser/Thr consensus motif in nascent polypeptide chains, the first step in protein N-glycosylation. N-glycosylation occurs cotranslationally and the complex associates with the Sec61 complex at the channel-forming translocon complex that mediates protein translocation across the endoplasmic reticulum (ER). All subunits are required for a maximal enzyme activity.
Member: Probable UDP-N-acetylglucosamine--peptide N-acetylglucosaminyltransferase SPINDLY, gene SPY (Os08g0559300), UniProt Q6YZI0, EC 2.4.1.255
  L-seryl-[protein] + UDP-N-acetyl-alpha-D-glucosamine = 3-O-(N-acetyl-beta-D-glucosaminyl)-L-seryl-[protein] + UDP + H(+) [RHEA:48904]
  L-threonyl-[protein] + UDP-N-acetyl-alpha-D-glucosamine = 3-O-(N-acetyl-beta-D-glucosaminyl)-L-threonyl-[protein] + UDP + H(+) [RHEA:48908]
  Location: Nucleus
  Function: Probable O-linked N-acetylglucosamine transferase (OGT) involved in various processes such as gibberellin (GA) signaling pathway. OGTs catalyze the addition of nucleotide-activated sugars directly onto the polypeptide through O-glycosidic linkage with the hydroxyl of serine or threonine. Probably acts by adding O-linked sugars to yet unknown proteins (By similarity).
Member: Dolichyl-diphosphooligosaccharide--protein glycosyltransferase subunit STT3A, gene STT3A (Os05g0519900), UniProt Q6F2Z1, EC 2.4.99.18
  a di-trans,poly-cis-dolichyl diphosphooligosaccharide + L-asparaginyl-[protein] = N(4)-(oligosaccharide-(1->4)-N-acetyl-beta-D-glucosaminyl-(1->4)-N-acetyl-beta-D-glucosaminyl)-L-asparaginyl-[protein] + a di-trans,poly-cis-dolichyl diphosphate + H(+) [RHEA:22980]
  Cofactors: Mg(2+), Mn(2+)
  Location: Endoplasmic reticulum membrane; Multi-pass membrane protein
  Evidence for the pathway: by similarity
Member: Dolichyl-diphosphooligosaccharide--protein glycosyltransferase subunit STT3B, gene STT3B (Os04g0675500), UniProt Q7XQ88, EC 2.4.99.18
  a di-trans,poly-cis-dolichyl diphosphooligosaccharide + L-asparaginyl-[protein] = N(4)-(oligosaccharide-(1->4)-N-acetyl-beta-D-glucosaminyl-(1->4)-N-acetyl-beta-D-glucosaminyl)-L-asparaginyl-[protein] + a di-trans,poly-cis-dolichyl diphosphate + H(+) [RHEA:22980]
  Cofactors: Mg(2+), Mn(2+)
  Location: Endoplasmic reticulum membrane; Multi-pass membrane protein
  Evidence for the pathway: by similarity

Pathway: protein glycosylation (protein modification) in Oryza sativa subsp. japonica (Rice).
